# L-homoserine:NADP+ oxidoreductase
KEGG reaction R01775

## Equation
L-Homoserine + NADP+ <=> L-Aspartate 4-semialdehyde + NADPH + H+

## Compounds
  NADPH (C00005, C21H30N7O17P3)
  NADP+ (C00006, C21H29N7O17P3)
  H+ (C00080, H)
  L-Homoserine (C00263, C4H9NO3)
  L-Aspartate 4-semialdehyde (C00441, C4H7NO3)

## Substrate-product pairs
  NADPH / NADP+ (RC00001)
  L-Homoserine / L-Aspartate 4-semialdehyde (RC00087)

## Pathways
  Glycine, serine and threonine metabolism (map00260)
  Cysteine and methionine metabolism (map00270)
  Lysine biosynthesis (map00300)
  Metabolic pathways (map01100)
  Biosynthesis of secondary metabolites (map01110)
  Microbial metabolism in diverse environments (map01120)
  Biosynthesis of amino acids (map01230)

## Modules
  Methionine biosynthesis, aspartate => homoserine => methionine (M00017)
  Threonine biosynthesis, aspartate => homoserine => threonine (M00018)

## Enzymes
  homoserine dehydrogenase (EC 1.1.1.3)

## Orthologs
  homoserine dehydrogenase (hom, K00003): budding yeast HOM6
  bifunctional aspartokinase / homoserine dehydrogenase 1 (thrA, K12524): Arabidopsis AK-HSDH_I, AK-HSDH_II; E. coli thrA
  bifunctional aspartokinase / homoserine dehydrogenase 2 (metL, K12525): E. coli metL

## Comment
  NAD+ (see R01773)

## Cross-references
  RHEA: 15764
